Relations of Homo sapiens CDK11B in Comparative Toxicogenomics Database, through Pathway Commons

CDK11B is affected by 4,4'-sulfonyldiphenol [PMID 31601247]; Aflatoxin B2 alpha [PMID 30157460]; Aroclor 1254 [PMID 16934159]; Arsenic Trioxide [PMID 22521957]; aflatoxin B1 [PMID 27153756, 30157460]; benzo[a]pyrene [PMID 30157460]; caffeine [PMID 35688186]; cobalt dichloride [PMID 19376846]; copper(II) sulfate [PMID 19549813]; coumarin [PMID 35688186]; cyclosporin A [PMID 22147139]; ivermectin [PMID 32959892]; quercetin [PMID 35688186]; valproic acid [PMID 29154799].